SF3B14: innate immunity interactions
Curated in InnateDB. Organism: Homo sapiens.

APP interacts with SF3B14 (physical association). protein array, PMID 21832049